CYP2B6, cytochrome P450, family 2, subfamily B, polypeptide 6 (Homo sapiens)
============================================================

Lipid-related gene in the LIPID MAPS Proteome Database (LMP000449). Gene ID 1555. UniProt P20813.

Synonyms: CPB6; CYP2B; CYP2B7; CYP2B7P; CYPIIB6; EFVM; IIB1; P450
Map Location: 19q13.2
EC Number: 1.14.13.-
Summary: This gene, CYP2B6, encodes a member of the cytochrome P450 superfamily of enzymes. The cytochrome P450 proteins are monooxygenases which catalyze many reactions involved in drug metabolism and synthesis of cholesterol, steroids and other lipids. This protein localizes to the endoplasmic reticulum and its expression is induced by phenobarbital. The enzyme is known to metabolize some xenobiotics, such as the anti-cancer drugs cyclophosphamide and ifosphamide. Transcript variants for this gene have been described; however, it has not been resolved whether these transcripts are in fact produced by this gene or by a closely related pseudogene, CYP2B7. Both the gene and the pseudogene are located in the middle of a CYP2A pseudogene found in a large cluster of cytochrome P450 genes from the CYP2A, CYP2B and CYP2F subfamilies on chromosome 19q. [provided by RefSeq, Jul 2008]
Biophysicochemical Properties: Kinetic parameters: KM=360 uM for 1,4-cineole ; Vmax=3.4 nmol/min/nmol enzyme toward 2-exo-hydroxy-1,4-cineole ;
Catalytic Activity: 1,4-cineole + NADPH + O(2) = 2-exo-hydroxy- 1,4-cineole + NADP(+) + H(2)O.
Cofactor: Name=heme; Xref=ChEBI
Function: Cytochromes P450 are a group of heme-thiolate monooxygenases. In liver microsomes, this enzyme is involved in an NADPH-dependent electron transport pathway. It oxidizes a variety of structurally unrelated compounds, including steroids, fatty acids, and xenobiotics. Acts as a 1,4-cineole 2-exo-monooxygenase. {ECO
Induction: By phenobarbital.
Ptm: Phosphorylation is accompanied by a decrease in enzyme activity.
Similarity: Belongs to the cytochrome P450 family.
Subcellular Location: Endoplasmic reticulum membrane; Peripheral membrane protein. Microsome membrane; Peripheral membrane protein.
Tissue Specificity: Expressed in liver, lung and heart right ventricle.
BioCyc pathways: bupropion degradation
GO function: heme binding (IDA); iron ion binding (IEA); monooxygenase activity (IDA); oxidoreductase activity, acting on paired donors, with incorporation or reduction of molecular oxygen, reduced flavin or flavoprotein as one donor, and incorporation of one atom of oxygen (IEA)
GO process: cellular ketone metabolic process (IDA); drug metabolic process (IDA); exogenous drug catabolic process (IDA); oxidation-reduction process (IDA); small molecule metabolic process (TAS); steroid metabolic process (IMP); xenobiotic metabolic process (IDA)
GO component: endoplasmic reticulum membrane (TAS)
Domains: Cytochrome P450; Cytochrome P450, E-class, group I; Cytochrome P450, E-class, group I, CYP2B-like; Cytochrome P450, conserved site